Curated chemical-gene interactions, Comparative Toxicogenomics Database
Organism: Oxya chinensis

Interactions in context:
- PGM1 gene polymorphism affects the susceptibility to the compound (PMID 15640082)

Compound: Malathion (MeSH D008294)
